F11r: innate immunity interactions
Curated in InnateDB. Organism: Mus musculus.

Rarg interacts with F11r (physical association; F11r dna). chromatin immunoprecipitation assay, embryo, PMID 25251699